MNXR187179: reaction in the MetaNetX namespace

Reaction: 5'-deoxyadenosine + H(+) + L-methionine + 13(1)-Hydroxy-Mg-protoporphyrin IX 13-monomethyl ester = S-adenosyl-L-methionine + Mg-Protoporphyrin IX 13-monomethyl ester + H2O
Mass and charge balanced.
Compounds:
- 5'-deoxyadenosine (MNXM1103313; chebi:17319), C10H13N5O3, charge 0, SMILES C[C@H]1O[C@@H](N2C=NC3=C2N=CN=C3N)[C@H](O)[C@@H]1O
- H(+) (MNXM1; mnx:PROTON), H, charge 1, SMILES [H+]
- L-methionine (MNXM738804; chebi:57844), C5H11NO2S, charge 0, SMILES CSCC[C@H]([NH3+])C(=O)[O-]
- 13(1)-Hydroxy-Mg-protoporphyrin IX 13-monomethyl ester (MNXM90591; seedM:cpd08629), C35H33MgN4O5, charge -1, SMILES C=CC1=C(C)C2=N/C1=C\C1=C(C)C(C(O)CC(=O)OC)=C3/C=C4\N=C(/C=C5/C(C)=C(C=C)/C(=C/2)N5[Mg]N13)C(C)=C4CCC(=O)[O-]
- S-adenosyl-L-methionine (MNXM1363767; chebi:59789), C15H23N6O5S, charge 1, SMILES C[S+](CC[C@H]([NH3+])C(=O)[O-])C[C@H]1O[C@@H](N2C=NC3=C2N=CN=C3N)[C@H](O)[C@@H]1O
- Mg-Protoporphyrin IX 13-monomethyl ester (MNXM741291; seedM:cpd02762), C35H33MgN4O4, charge -1, SMILES C=CC1=C(C)C2=N/C1=C\C1=C(C)C(CCC(=O)OC)=C3/C=C4\N=C(/C=C5/C(C)=C(C=C)/C(=C/2)N5[Mg]N13)C(C)=C4CCC(=O)[O-]
- H2O (WATER; mnx:WATER), H2O, charge 0, SMILES [H]O[H]

The same reaction in each source database:
- ModelSEED rxn46959: H2O + S-Adenosyl-L-methionine + Mg-Protoporphyrin IX 13-monomethyl ester = L-Methionine + H+ + 5'-Deoxyadenosine + 13(1)-Hydroxy-Mg-protoporphyrin IX 13-monomethyl ester
